A pathway curated in 2 organisms.

Members:
- Hyoscyamine 6-beta-hydroxylase (EC 1.14.11.11, 1.14.20.13), 2 proteins: L-hyoscyamine + 2-oxoglutarate + O2 = (6S)-6-hydroxyhyoscyamine + succinate + CO2; (6S)-6-hydroxyhyoscyamine + 2-oxoglutarate + O2 = scopolamine + succinate + CO2 + H2O + H(+)

Pathway: scopolamine biosynthesis (alkaloid biosynthesis).
